Pathway figure: NADPH: new oxygen for the ROS theory of aging
Paper: NADPH: new oxygen for the ROS theory of aging. Pablo J. Fernandez-Marcos, et al. Oncotarget. 2016 Aug 9;7(32):50814-50815. PMC5239434, Figure 1
Text mining of the figure suggests these Homo sapiens genes: IDH1, ALDH1L1, ME1, ALDH1L2, IDH2, ME3, MTHFD1L, PRX

Caption: NADPH can be produced by the isocitrate dehydrogenases (IDH) IDHl (cytoplasm) and IDH2 (mitochondria); the one-carbon cycle enzymes 10-formyltetrahydrofolate dehydrogenases (ALDHlL) ALDHlL1 (cytoplasm), ALDH1L2 (mitochondria) and methylenetetrahydrofolate reductase (MLHFDlL, mitochondria); the rate-limiting glucose-6-phosphate dehydrogenase (G6PD) and 6-phosphogluconate dehydrogenase (6PGD) at the oxidative branch of the pentose phosphate pathway (PPP); and the NADP-dependent malic enzymes MEl (cytoplasm) and ME3 (mitochondria). In tum, NADPH is the donor of reductive potential to glutathione reductases (GR) and thioredoxin reductases (TrxR), that reduce oxidized glutathione (GSSG) and oxidized thioredoxins (Txr-S2) to their reduced forms (GSH and Txr(SH)2, respectively). Glutathione peroxidases (GPx), glutaredoxins (Grx) and peroxiredoxins (Prx) are reduced by GSH, and Prx can also be reduced by Trx(SH)2. Catalase and superoxide dismutases (SOD) are autocatalytic enzymes that do not use NADPH as a cofactor; however, NADPH binds tightly to catalase, enhancing its activity.
